Microbial synthesis of 4-hydroxybenzoic acid from renewable feedstocks
Microbial synthesis of 4-hydroxybenzoic acid from renewable feedstocks. Yueyang Chen, et al. Food Chem (Oxf). 2021 Dec 30;3:100059. PMC8991815, F1

Schematic diagram of the natural and synthetic 4HBA biosynthetic routes. (A) Chorismate pyruvate-lyase (ubiC) mediated 4HBA in bacteria and the CoA-dependent 4HBA pathway in plants. E4P, D-erythrose-4-phosphate; PEP, phosphoenolpyruvate; DHAP, dihydroxyacetone phosphate; CHOR, chorismite; L-TYR, L-tyrosine; 4HBA, 4-hydroxybenzoic acid. (B) The synthetic CoA-independent 4HBA pathway. L-amino acid deaminase (LAAD) from P. mirabilis; HmaS, hydroxymandelate synthase (HmaS) from A. orientalis; (S)-mandelate dehydrogenase (SMDH) from P. putida; benzoylformate decarboxylase (BFD) from P. putida; aldehyde dehydrogenase (ALDH) from S. cerevisiae.
